Pathway: (R)-pantothenate biosynthesis
Organism: Xanthomonas oryzae pv. oryzae (strain KACC10331 / KXO85)

Class: Cofactor biosynthesis

Sub-pathway: (R)-pantoate from 3-methyl-2-oxobutanoate
Step 1 of 2: 3-methyl-2-oxobutanoate hydroxymethyltransferase, gene panB (XOO2364), UniProt Q5H0A3, EC 2.1.2.11
  (6R)-5,10-methylene-5,6,7,8-tetrahydrofolate + 3-methyl-2-oxobutanoate + H2O = 2-dehydropantoate + (6S)-5,6,7,8-tetrahydrofolate [RHEA:11824]
  Cofactors: Mg(2+)
  Location: Cytoplasm
  Function: Catalyzes the reversible reaction in which hydroxymethyl group from 5,10-methylenetetrahydrofolate is transferred onto alpha-ketoisovalerate to form ketopantoate.
  Evidence for the pathway: by sequence model

Sub-pathway: beta-alanine from L-aspartate
Step 1 of 1: Aspartate 1-decarboxylase, gene panD (XOO2361), UniProt Q5H0A6, EC 4.1.1.11
  L-aspartate + H(+) = beta-alanine + CO2 [RHEA:19497]
  Cofactors: pyruvate
  Location: Cytoplasm
  Function: Catalyzes the pyruvoyl-dependent decarboxylation of aspartate to produce beta-alanine.
  Evidence for the pathway: by sequence model

Sub-pathway: (R)-pantothenate from (R)-pantoate and beta-alanine
Step 1 of 1: Pantothenate synthetase, gene panC (XOO2363), UniProt Q5H0A4, EC 6.3.2.1
  (R)-pantoate + beta-alanine + ATP = (R)-pantothenate + AMP + diphosphate + H(+) [RHEA:10912]
  Location: Cytoplasm
  Evidence for the pathway: by sequence model
